MNXR184860: reaction in the MetaNetX namespace

Reaction: (2S,3S,7R)-2-amino-3-amino-7-hydroxy-8-(2-iminoimidazolidin-4-yl)octanoate (MNXM163960) + ACP (MNXM740696) = (2S,3S,7R)-2-amino-3-amino-7-hydroxy-8-(2-iminoimidazolidin-4-yl)octanoyl-[GdnH polyketide synthase] (MNXM163961) + H2O (WATER)
Not balanced or not checked.
Compounds:
- (2S,3S,7R)-2-amino-3-amino-7-hydroxy-8-(2-iminoimidazolidin-4-yl)octanoate (MNXM163960; metacycM:CPD-18239), C11H24N5O3, charge 1, SMILES N=C1NCC(C[C@H](O)CCC[C@H]([NH3+])[C@H]([NH3+])C(=O)[O-])N1
- ACP (MNXM740696; seedM:cpd11493)
- (2S,3S,7R)-2-amino-3-amino-7-hydroxy-8-(2-iminoimidazolidin-4-yl)octanoyl-[GdnH polyketide synthase] (MNXM163961; metacycM:Loaded-GdnH), C25H48N8O10PS*2, charge 1, SMILES [*]N[C@@H](COP(=O)([O-])OCC(C)(C)[C@@H](O)C(=O)NCCC(=O)NCCSC(=O)[C@@H]([NH3+])[C@@H]([NH3+])CCC[C@@H](O)CC1CNC(=N)N1)C([*])=O
- H2O (WATER; mnx:WATER), H2O, charge 0, SMILES [H]O[H]

The same reaction in each source database:
- ModelSEED rxn42912: H2O + Loaded-GdnH = H+ + ACP + (2S,3S,7R)-2-amino-3-amino-7-hydroxy-8-(2-iminoimidazolidin-4-yl)octanoate
